MNXR169984: reaction in the MetaNetX namespace

Reaction: S-adenosyl-L-homocysteine + H(+) + 4-methoxyestrone = S-adenosyl-L-methionine + 4-hydroxyestrone
Mass and charge balanced.
Compounds:
- S-adenosyl-L-homocysteine (MNXM1102167; chebi:57856), C14H20N6O5S, charge 0, SMILES NC1=NC=NC2=C1N=CN2[C@@H]1O[C@H](CSCC[C@H]([NH3+])C(=O)[O-])[C@@H](O)[C@H]1O
- H(+) (MNXM1; mnx:PROTON), H, charge 1, SMILES [H+]
- 4-methoxyestrone (MNXM729396; chebi:136972), C19H24O3, charge 0, SMILES COC1=C(O)C=CC2=C1CC[C@@H]1[C@@H]2CC[C@]2(C)C(=O)CC[C@@H]12
- S-adenosyl-L-methionine (MNXM1363767; chebi:59789), C15H23N6O5S, charge 1, SMILES C[S+](CC[C@H]([NH3+])C(=O)[O-])C[C@H]1O[C@@H](N2C=NC3=C2N=CN=C3N)[C@H](O)[C@@H]1O
- 4-hydroxyestrone (MNXM735073; chebi:87602), C18H22O3, charge 0, SMILES C[C@]12CC[C@@H]3C4=C(CC[C@H]3[C@@H]1CCC2=O)C(O)=C(O)C=C4

The same reaction in each source database:
- Rhea 53104: 4-hydroxyestrone + S-adenosyl-L-methionine = 4-methoxyestrone + S-adenosyl-L-homocysteine + H(+)
